Coenzyme M biosynthesis in Methanococcus maripaludis (strain DSM 14266 / JCM 13030 / NBRC 101832 / S2 / LL)

Class: Cofactor biosynthesis

Sub-pathway: sulfoacetaldehyde from phosphoenolpyruvate and sulfite
Step 4 of 4: Sulfopyruvate decarboxylase subunit alpha, gene comD (MMP0411), UniProt Q6M060, EC 4.1.1.79
  3-sulfopyruvate + H(+) = sulfoacetaldehyde + CO2 [RHEA:20948]
  Function: Involved in the biosynthesis of the coenzyme M (2-mercaptoethanesulfonic acid). Catalyzes the decarboxylation of sulfopyruvate to sulfoacetaldehyde.
  Evidence for the pathway: by similarity
Step 4 of 4: Sulfopyruvate decarboxylase subunit beta, gene comE (MMP1689), UniProt Q6LWM0, EC 4.1.1.79
  3-sulfopyruvate + H(+) = sulfoacetaldehyde + CO2 [RHEA:20948] PMID:24151448
  Cofactors: thiamine diphosphate
  Evidence for the pathway: curator inference (PMID:24151448)
